Mitochondria in Mood Disorders: From Physiology to Pathophysiology and to Treatment
The Role of Mitochondria in Mood Disorders: From Physiology to Pathophysiology and to Treatment. Anna Giménez-Palomo, et al. Front Psychiatry. 2021;12:546801. PMC8291901, F2

The biphasic mitochondrial model in bipolar disorders. Left: Depression mitochondrial model—Decreased mitochondrial biogenesis. Changes during depressive phases include mitochondrial DNA damage (including mutations and polymorphisms), membrane permeability, and increased formation of ROS. These imbalances lead to a pro-inflammatory state, with increased levels of pro-inflammatory cytokines (IL-1, IL-6 and TNFα) and decreased antioxidant enzymes (glutathione, SOD and catalase). These disturbances can cause cytotoxicity, increased apoptosis, and dampened synaptic plasticity and neuronal differentiation. Antidepressant drugs have shown the capacity to restore mitochondrial disregulation by reestablishing the oxidant/antioxidant balance and counteract the negative effects of depression on the mitochondria. Right: Mania mitochondrial model—Increased mitochondrial biogenesis. Upward arrows symbolize an increase. Changes during manic phases include increased inflammation and elevated production of ROS and RNS, driven by increased activity of the NF-kB signaling pathway. NF-kB signaling stimulates mitochondrial biogenesis via the upregulation of PGC-1α, Nrf-2, and TFAM. PGC-1α and Nrf-2 stimulate mitochondrial respiration, which is a further source of oxidative stress via ROS and RNS production. Increased oxidative stress could induce an increase in the levels of cytosolic Ca2+ ions seen in mania compared to other phases of the disease. Elevated Ca2+ levels can stimulate oxidative phosphorylation and ATP production and may lead to the activation of AMPK and SIRT1, which may increase the activity of NAD+. In an environment of increasing oxidative stress, the activity of SIRT1, AMPK, PKC PI3/K are increased. This can foster mitochondrial survival leading to cytotoxicity and cell death via activation of proapoptotic pathway cascades (Bcl-2, Akt and mTor among others). Increased uric acid levels increase the uptake of Ca2+ ions by mitochondria, increase the mitochondrial membrane potential and therefore enhance ATP production. Antimanic drugs including mood stabilizers and antipsychotics may restore mitochondrial dysregulation by counteracting the mitochondrial imbalance leading to neurogenesis, neuroplasticity, and cell survival. ADP, adenosine diphosphate; ATP, adenosine triphosphate; BDNF, brain-derived neurotrophic factor; C, complex; Cyt c, cytochrome c; e-, electron; ECT, electron transport chain; FAD, flavin adenine dinucleotide; IL, Interleukin; Q, coenzyme Q; mt DNA, mitochondrial DNA; mTOR, mechanistic target of rapamycin; NAD, nicotinamide adenine dinucleotide; NF, nuclear factor; Pi, inorganic phosphate; PI3/K, Inositol 1,4,5 triphosphate; PKC, Protein Kinase C; ROS, reactive oxygen species; RNS, reactive nitrogen species; TFAM, mitochondrial transcription factor A; TNFα, tumor necrosis factor-alpha.

Text mining of the figure suggests these Homo sapiens genes: ECT, ABO, GALE, SIRT1, PGC
